Proposed mechanistic pathway linking dysregulated cholesterol metabolism to retinal neovascularization and barrier breakdown via VEGF signaling
Understanding the link between lipid and ocular disorders for effective therapy. Muhammad Zulfiqah Sadikan, et al. Arch Med Sci. 2026;22(2). PMC13266743, F4

Proposed mechanistic pathway linking dysregulated cholesterol metabolism to retinal neovascularization and barrier breakdown via VEGF signaling. Dysregulated cholesterol metabolism induces tissue hypoxia and oxidative stress, leading to activation of vascular endothelial growth factor receptor-2 (VEGFR2). Subsequent stimulation of downstream PI3K/Akt and MAPK/ERK signaling cascades promotes endothelial cell proliferation and migration, contributing to pathological neovascularization and degradation of the blood–retinal barrier. Anti-VEGF therapies, including ranibizumab and aflibercept, act by inhibiting VEGFR2-mediated signaling, thereby attenuating angiogenic responses and vascular permeability

Text mining of the figure suggests these Homo sapiens genes: KDR, PIK3CA, PIK3CB, PIK3CD, PIK3CG, PIK3R3, PIK3R4, PIK3R5, PIK3R6, PIK3R1, PIK3R2, AKT1, AKT2, AKT3, MAPK1, MAPK3, MAPK11, MAPK12, MAPK13, MAPK14, MAPK8, MAPK9, MAPK10, EPHB2
